Complex: AKT1-HSP90AA1-MAP3K5 complex
Organism: Bos taurus
Source: CORUM 5.0

Subunits:
- AKT1
- HSP90AA1
- MAP3K5